Reaction: NADP(+) + N-hydroxy-L-hexahomomethionine + H2O = L-hexahomomethionine + O2 + NADPH
Mass and charge balanced.

The same reaction in each source database:
- ModelSEED: NADPH + O2 + Hexahomomethionine = H2O + NADP + N-hydroxyhexahomomethioniate

Names: RXN-13027.c
EC numbers: 1.14.13.-
Source identifiers: ModelSEED rxn23327
MetaNetX MNXR176564
